N-tricosanoyl-taurine + H2O = tricosanoate + taurine
Rhea reaction RHEA:63164

Left side:
- N-tricosanoyl-taurine [N-tricosanoyltaurine(1−)]: CHEBI:146197; formula C25H50NO4S, charge -1; SMILES CCCCCCCCCCCCCCCCCCCCCCC(=O)NCCS(=O)(=O)[O-]
- H2O [water]: CHEBI:15377; formula H2O, charge 0; SMILES O
Right side:
- tricosanoate: CHEBI:79007; formula C23H45O2, charge -1; SMILES CCCCCCCCCCCCCCCCCCCCCCC(=O)[O-]
- taurine [taurine zwitterion]: CHEBI:507393; formula C2H7NO3S, charge 0; SMILES [NH3+]CCS(=O)(=O)[O-]
Reaction SMILES (left to right): CCCCCCCCCCCCCCCCCCCCCCC(=O)NCCS(=O)(=O)[O-].[H]O[H]>>CCCCCCCCCCCCCCCCCCCCCCC(=O)[O-].[NH3+]CCS(=O)(=O)[O-]
Status: approved, chemically balanced.

Enzymes curated in Swiss-Prot (4 proteins, 4 organisms):
- Mus musculus (Mouse): Faah, Fatty-acid amide hydrolase 1 (O08914; physiological direction left-to-right; experimental; PMID:15533037)
- Homo sapiens (Human): FAAH, Fatty-acid amide hydrolase 1 (O00519; physiological direction left-to-right; by similarity)
- Rattus norvegicus (Rat): Faah, Fatty-acid amide hydrolase 1 (P97612; physiological direction left-to-right; by similarity)
- Sus scrofa (Pig): FAAH, Fatty-acid amide hydrolase 1 (Q9TUI8; physiological direction left-to-right; by similarity)

Literature: PMID:15533037
